Regulon: TyrR1 regulon
Organism: Colwellia psychrerythraea 34H
Source: RegPrecise 3
Regulator type: Transcription factor
Regulation mode: activator (repressor)
Size: 4 genes in 3 operons
Method: comparative genomics reconstruction; positions are relative to the first gene's start codon
Biological process: Aromatic amino acid metabolism
Effector: Tyrosine; Phenylalanine
Regulator family: TyrR
Regulator locus tag: CPS_3764
Regulog: TyrR1 - Alteromonadales

Regulated operons:
Operon tyrR1
  Site: TCGTAAAAATTAGTTTACAA at -96 (score 5.3)
  tyrR1 (CPS_3764): Transcriptional regulator of aromatic amino acid biosynthesis and degradation, TyrR family
Operon aroF-tyrA
  Sites: GTGTAAAAATAACAATACAA at -221 (score 5.3); GCGTAATTAAATCTTTACGA at -198 (score 4.5)
  aroF (CPS_3954): 2-keto-3-deoxy-D-arabino-heptulosonate-7-phosphate synthase (EC 2.5.1.54)
  tyrA (CPS_3953): Chorismate mutase I (EC 5.4.99.5) / Cyclohexadienyl dehydrogenase (EC 1.3.1.12)(EC 1.3.1.43)
Operon phhA
  Site: ATGTAACCTTTCATGTACAA at -204 (score 4.5)
  phhA (CPS_3766): Phenylalanine-4-hydroxylase (EC 1.14.16.1)
